Organism: Xanthomonas campestris pv. campestris (strain B100)

Member: Acyl carrier protein, gene acpP (xcc-b100_3339), UniProt B0RYI4
  Location: Cytoplasm
  Function: Carrier of the growing fatty acid chain in fatty acid biosynthesis.
  Evidence for the pathway: by sequence model
Member: 3-hydroxydecanoyl-[acyl-carrier-protein] dehydratase, gene fabA (xcc-b100_3768), UniProt B0RVP4, EC 4.2.1.59, 5.3.3.14
  a (3R)-hydroxyacyl-[ACP] = a (2E)-enoyl-[ACP] + H2O [RHEA:13097]
  (3R)-hydroxydecanoyl-[ACP] = (2E)-decenoyl-[ACP] + H2O [RHEA:41860]
  (2E)-decenoyl-[ACP] = (3Z)-decenoyl-[ACP] [RHEA:23568]
  Location: Cytoplasm
  Function: Necessary for the introduction of cis unsaturation into fatty acids. Catalyzes the dehydration of (3R)-3-hydroxydecanoyl-ACP to E-(2)-decenoyl-ACP and then its isomerization to Z-(3)-decenoyl-ACP. Can catalyze the dehydratase reaction for beta-hydroxyacyl-ACPs with saturated chain lengths up to 16:0, being most active on intermediate chain length.
  Evidence for the pathway: by sequence model

Pathway: fatty acid biosynthesis (lipid metabolism) in Xanthomonas campestris pv. campestris (strain B100).
